L-histidine degradation into L-glutamate in Pseudomonas entomophila (strain DSM 28517 / CCUG 61470 / CECT 7985 / L48)

Class: Amino-acid degradation

Sub-pathway: N-formimidoyl-L-glutamate from L-histidine
Step 2 of 3: Urocanate hydratase, gene hutU (PSEEN5097), UniProt Q1I3Q8, EC 4.2.1.49
  4-imidazolone-5-propanoate = trans-urocanate + H2O [RHEA:13101]
  Cofactors: NAD(+)
  Location: Cytoplasm
  Function: Catalyzes the conversion of urocanate to 4-imidazolone-5-propionate.
  Evidence for the pathway: by sequence model
Step 3 of 3: Imidazolonepropionase, gene hutI (PSEEN5094), UniProt Q1I3R1, EC 3.5.2.7
  4-imidazolone-5-propanoate + H2O = N-formimidoyl-L-glutamate [RHEA:23660]
  Cofactors: Zn(2+), Fe(3+)
  Location: Cytoplasm
  Function: Catalyzes the hydrolytic cleavage of the carbon-nitrogen bond in imidazolone-5-propanoate to yield N-formimidoyl-L-glutamate. It is the third step in the universal histidine degradation pathway.
  Evidence for the pathway: by sequence model
